Reaction: H+ + NADPH + O2 + 27-Hydroxycholesterol <-> H2O + NADP+ + 7-alpha,27-Dihydroxycholesterol (SABIO-RK)
Pathways: Primary bile acid biosynthesis
KEGG Reaction: R07372